L-arginine degradation via ADI pathway in Streptococcus agalactiae serotype Ia (strain ATCC 27591 / A909 / CDC SS700)

Class: Amino-acid degradation

Sub-pathway: carbamoyl phosphate from L-arginine
Step 1 of 2: Arginine deiminase, gene arcA (SAK_2121), UniProt Q3JYE2, EC 3.5.3.6
  L-arginine + H2O = L-citrulline + NH4(+) [RHEA:19597]
  Location: Cytoplasm
  Evidence for the pathway: by sequence model
